The Auxiliary Nutrient Transporter (ANT) Family (TC 8.A.6)
==========================================================

Transporter Classification Database family. Class 8: Accessory Factors Involved in Transport; subclass 8.A: Auxiliary transport proteins.

A single functionally characterized protein of 2958aas, YLR087c of Saccharomyces cerevisiae (CSF1p) appears to function as an auxiliary protein, stimulating nutrient uptake at low temperatures. The protein is required for growth and sugar fermentation only at low temperatures (i.e. 4°). A CSF1 disruptant mutant exhibited about 4x lower glucose and L-leucine uptake rates than the wild type parent, but at 30°, the two strains showed the same rates of uptake. These results suggest that CSF1p associates with unidentified plasma membrane transporters to stimulate their activities at low temperatures. The protein shows limited sequence similarity near its N-terminus (residues 21-704) to comparable N-terminal regions in (1) a protein of 2042aas from Drosophila melanogaster (gbAE003653) and (2) another protein of 4158aas from Caenorabditis elegans (gbAC024791). CSF1p might be a regulator of certain nutrient transporters.